# YjiR2 - Oceanospirillales/Alteromonadales

Organism: Oceanospirillales/Alteromonadales
Source: RegPrecise 3
Regulator type: Transcription factor
Genomes: Marinobacter aqueolei (1 genes); Saccharophagus degradans 2-40 (2 genes); Marinobacter sp. ELB17 (1 genes); Hahella chejuensis KCTC 2396 (1 genes); Cellvibrio japonicus Ueda107 (1 genes)
Most common sites: TACAGAT-(18)-CACAGTT-(13)-ATCTGTA-(24)-ATCTGTT, AACAGTT-(18)-TACAGTT-(12)-AACTGTA-(24)-AACTGTA, CACAGAT-(18)-TACAGAA-(13)-ATCTGTA-(24)-TTCTGTT, CACAGTT-(17)-TACAGTG-(13)-AACTGTA-(23)-GCCTATA, TACAGAT-(17)-TACAGTT-(13)-ATCTGTA-(23)-ATCTGTA

Regulated gene orthologs, most conserved first:
- PF02567 (Phenazine biosynthesis PhzC/PhzF protein): 3 of 5 genomes (Maqu_2098, Sde_3058, MELB17_07954)
- PF01063 (Aminotransferase, class IV): 2 of 5 genomes (Sde_3057, HCH_06836)

Biological process: Metabolite transport
Regulator family: GntR/MocR
